MIR181A1 (microRNA 181a-1)
Signalling relations curated in SPIKE. Organism: Homo sapiens.

- Member of: mir181 (family)
- Downstream: MIR181A1 inhibits (-) CDKN1B by mrna stability [Wan 2011, PMID 21741842] [Cuesta 2009, PMID 19273599] [Fornari 2008, PMID 18521080]